Candidate Homo sapiens genes, from OCR of the figure and alias matching: DGAT2, ELOVL6, PPARA, APOB, SHBG

Caption: Cause and metabolic consequences of fatty liver. Hyperglycemia and hyperinsulinemia induce hepatic de novo lipogenesis via carbohydrate response element–binding protein (ChREBP) and sterol regulatory element–binding protein (SREBP)-1c, respectively, thereby increasing the hepatic pool of fatty acyl-CoAs. This pool is also increased by augmented delivery of free fatty acids (FFAs) either through the diet or lipolysis in adipose tissue. Fatty acyl-CoAs are assembled to TAGs that remain in the liver or are secreted in the form of VLDLs. The latter pathway is regulated by several factors, among them the two enzymes SCD1 and DGAT2 as well as the microsomal transfer protein (MTP) and the availability of apoliprotein B (ApoB). ELOVL6 and PNPLA3/adiponutrin are also involved in the process of hepatic TAG storage, while specific mechanisms of action are not fully understood. Finally, a low activity of the ATGL also results in storage of fatty acyl-CoAs in the form of TAGs, thereby contributing to the detoxification of hepatic lipids. This process can also be accelerated by hepatic oxidation of fatty acyl-CoAs involving the transcription factors PPAR-α and -δ. In addition, the AMP-activated kinase (AMPK) is involved. The adipokine adiponectin stimulates FA oxidation via AMPK activation and PPAR-α induction. AMPK is also involved in the suppression of lipogenesis. When these mechanisms of detoxification are overwhelmed or not active, lipotoxicity prevails resulting in hepatic inflammation and insulin resistance. Via dysregulation of secreted hepatokines (e.g., fetuin-A, SHBG, selenoprotein P), increased glucose production and dyslipidemia, fatty liver then also induces systemic subclinical inflammation, whole-body insulin resistance, hyperglycemia, and ultimately the manifestation of type 2 diabetes and cardiovascular disease.
Paper: The Metabolically Benign and Malignant Fatty Liver. Norbert Stefan, et al. Diabetes. 2011 Aug;60(8):2011-2017. PMC3142070, FIG. 4
Pathway figure: Cause and metabolic consequences of fatty liver
